Pentose and glucuronate interconversions in Arabidopsis thaliana
Subsystem of Published model iRS1597, a genome-scale metabolic model of Arabidopsis thaliana. It holds 8 reactions and 18 genes.
The model file names no subsystems; reactions are grouped by the subsystem or pathway that their identifiers have in BiGG, VMH, KEGG or MetaCyc, so a group may be only a fragment of its pathway.

1. UDP-glucose:NAD+ 6-oxidoreductase
   H2O + NAD+ + UDP-glucose -> NADH + 4 H+ + UDP-glucuronate  (cytoplasm)
   Genes: UGD1 or (UGD2 or UGD3 or UDG4)

2. ATP:D-xylulose 5-phosphotransferase
   ADP + 2 H+ + D-Xylulose 5-phosphate <-> ATP + D-Xylulose  (cytoplasm)
   Genes: XK-2

3. D-xylose aldose-ketose-isomerase
   D-Xylulose <-> D-Xylose  (cytoplasm)
   Genes: AT5G57655

4. R04515_c
   CO2 + L-Xylonate <-> H2O + (4R,5S)-4,5,6-Trihydroxy-2,3-dioxohexanoate  (cytoplasm)
   Genes: AT4G09520

5. R04784_c
   CO2 + L-Lyxonate <-> H2O + (4R,5S)-4,5,6-Trihydroxy-2,3-dioxohexanoate  (cytoplasm)
   Genes: AT4G09520

6. R07413_c
   H2O + Digalacturonate -> 2 D-Galacturonate  (cytoplasm)
   Genes: PGA4 or AT3G07850

7. Pectin pectylhydrolase
   H2O + Pectin -> Methanol + Pectate  (cytoplasm)
   Genes: (AT1G11590 and AT5G04970) or PME2 or (AT2G45220 and AT3G43270 and AT5G19730 and AT5G49180) or VGDH1

8. L-ribulose-5-phosphate 3-epimerase;
   L-Ribulose 5-phosphate <-> L-Xylulose 5-phosphate  (cytoplasm)
   Genes: CRTISO